AXIN2: innate immunity interactions
Curated in InnateDB. Organism: Homo sapiens.

- SATB2 interacts with AXIN2 (physical association; AXIN2 dna). chromatin immunoprecipitation assay, epithelial cell, colorectal adenocarcinoma cell line, PMID 27784965